Possible Homo sapiens genes, matched automatically to the figure's text: NPR1, MKS1

Caption: A schematic model of the cross-talks between H2S and salicylic acid (SA), jasmonic acid (JA), and ethylene (ET) in plant defense against pathogens. The biotrophic pathogen attacks plants and secretes effectors into plant cells. The conversion of O-Acetylserine into L-Cysteine (L-Cys) is catalyzed by Anthranilate synthase (OAS-A1). Similarly, effectors also induce the biosynthesis of L- Cys. The plant cytosol contains the enzyme L-cysteine desulfhydrase (DES1), which is responsible for L-Cys decomposition and endogenous H2S production. The higher concentration of H2S triggers the upregulation of SA biosynthesis-related genes (PAD4/EDS1). The enzyme ICS1 catalyzes the conversion of chorismite into isochorismate, which is then exported to the cytosol by EDS5. The L-glutamate is converted into isochorismate-9-glutamate in the cytosol by PBS3. Subsequently, SA is produced from isochorismate-9-glutamate through spontaneous decay. By acting as an isochorismate A pyruvoyl-glutamate lyase (IPGL), EPS1 also degrades N-pyruvoyl-L-glutamate to create SA. The NPR1 gene expression is aided by SA due to the interaction of WRKY transcription factors with NPR1, which promotes the recruitment of CDK8 to the NPR1 promoter’s W-box. Pathogen-induced defense signals enhance the accumulation of salicylic acid (SA) in plants by enhancing the expression of Isochorismate Synthase (ICS) genes. In addition, SA promotes redox reactions that lead to the reduction of NPR1 oligomers to monomers. The monomeric NPR1 molecules move from the cytosol to the nucleus, where they form a protein complex with transcription factor (TGA), EDS1, SA, and CDK8, resulting in the transcription of PR genes. A higher concentration of H2S upregulates the JA biosynthetic gene LOX3. Moreover, the exogenous application of JA also increases the endogenous H2S and JA. The secreted effectors by biotrophic and necrotrophic pathogens trigger the pattern recognition receptors (PRR), which further activate the plant mitogen-activated protein kinase (MEK1/2) cascades. H2S and JA participate in phosphorylation of MEK1/2, subsequently triggering MPK4. The MPK4 activates the MPK3/MPK6 and MKS1 (the substrate of MPK4). WRKY33 is involved in the biosynthesis of camalexin (a phytoalexin). MPK3/MPK6 phosphorylate the WRKY33 and increase its transactivation activity. The WRKY33 forms a complex with MKS1 for the transcription of PAD3, which activates the biosynthesis of camalexin. In the elicited cells, JA-Ile COI1, an F-box protein in the SCF ubiquitin E3 ligase complex, recognizes JA-Ile and facilitates the binding between COI1 and the JAZ family of repressor proteins, resulting in JAZs being ubiquitinated. The 26S proteasome then degrades the ubiquitinated JAZs. JAZ degradation promotes downstream JA responses by releasing the target transcription factor (MYC2) from inhibition. The Mediator25 binds to the MYC2 to enhance the transcriptional activity of wound-responsive gene VSP1. H2S molecules work as a repressor for ethylene signaling. In response to the effectors of the necrotrophic pathogen, the ethylene biosynthesis genes 1-aminocyclopropane-1-carboxylic acid synthase (ACS), 1-aminocyclopropane-l-carboxylic acid (ACC) are activated, resulting in the formation of ethylene. Under normal growth conditions with low ethylene levels, the Ethylene receptor 1 (ERT1) remains in the active state and associates with CTR1, which, in turn, inhibits the downstream signaling pathway. The ethylene binding inactivates its receptors and in turn deactivates the Raf-like kinase CTR1. Consequentially, EIN2 can function and signal positively downstream to the ethylene insensitive 3 (EIN3) of transcription factors situated in the nucleus. EIN3 drives the expression of ethylene response factor (ERF1). Subsequently, the ERF1 binds to the GCC box and invokes the PDF1.2 defense gene.
Paper: The Interplay between Hydrogen Sulfide and Phytohormone Signaling Pathways under Challenging Environments. Muhammad Saad Shoaib Khan, et al. Int J Mol Sci. 2022 Apr;23(8):4272. PMC9032328, F7
Pathway figure: Interplay between Hydrogen Sulfide and Phytohormone Signaling Pathways under Challenging Environments
